# C-13(2)-Carboxypyropheophorbide a <=> Pyropheophorbide a + CO2
KEGG reaction R08976

Equation
C-13(2)-Carboxypyropheophorbide a <=> Pyropheophorbide a + CO2

Compounds
CO2 (C00011, CO2)
C-13(2)-Carboxypyropheophorbide a (C18063, C34H34N4O5)
Pyropheophorbide a (C18064, C33H34N4O3)

Substrate-product pairs
C-13(2)-Carboxypyropheophorbide a / Pyropheophorbide a (RC02391)

Enzymes
pheophorbidase (EC 3.1.1.82)

Comment
spontaneous conversion
following after R08975

Cross-references
RHEA: 24783
